Reaction: nucleoside 5'-phosphate (MNXM737906) = Oligonucleotides (MNXM741502) + H2O (WATER)
Not balanced or not checked.
Compounds:
- nucleoside 5'-phosphate (MNXM737906; chebi:16701), C5H9O6P*2, charge 0, SMILES [*][C@@H]1[C@H](O)[C@@H](COP(=O)(O)O)O[C@H]1[*]
- Oligonucleotides (MNXM741502; seedM:cpd27721), C30H42O32P6*10, charge -6, SMILES [*]O[C@H]1C[C@H]([*])O[C@@H]1COP(=O)([O-])O[C@H]1C[C@H]([*])O[C@@H]1COP(=O)([O-])O[C@H]1C[C@H]([*])O[C@@H]1COP(=O)([O-])O[*].[*]O[C@H]1C[C@H]([*])O[C@@H]1COP(=O)([O-])O[C@H]1C[C@H]([*])O[C@@H]1COP(=O)([O-])O[C@H]1C[C@H]([*])O[C@@H]1COP(=O)([O-])O[*]
- H2O (WATER; mnx:WATER), H2O, charge 0, SMILES [H]O[H]

The same reaction in each source database:
- ModelSEED: H2O + Oligonucleotides = Nucleoside-Monophosphates

Names: oligonucleotidase; 3.1.13.3-RXN.c; oligoribonuclease
EC numbers: 3.1.13.3 (oligonucleotidase)
Source identifiers: ModelSEED rxn17797
MetaNetX MNXR174244
